Protein ubiquitination in Aspergillus flavus (strain ATCC 200026 / FGSC A1120 / IAM 13836 / NRRL 3357 / JCM 12722 / SRRC 167)

Class: Protein modification

Member: Probable E3 ubiquitin-protein ligase hulA, gene hulA, UniProt B8N7E5, EC 2.3.2.26
  S-ubiquitinyl-[E2 ubiquitin-conjugating enzyme]-L-cysteine + [acceptor protein]-L-lysine = [E2 ubiquitin-conjugating enzyme]-L-cysteine + N(6)-ubiquitinyl-[acceptor protein]-L-lysine.
  Location: Cytoplasm
  Function: E3 ubiquitin-protein ligase which accepts ubiquitin from an E2 ubiquitin-conjugating enzyme in the form of a thioester and then directly transfers the ubiquitin to targeted substrates. Probably involved in the regulatory network controlling carbon source utilization.
Member: Peroxisome assembly protein 12, gene pex12, UniProt P9WEE3
  Location: Peroxisome membrane; Multi-pass membrane protein
  Function: Component of a retrotranslocation channel required for peroxisome organization by mediating export of the pex5 receptor from peroxisomes to the cytosol, thereby promoting pex5 recycling. The retrotranslocation channel is composed of pex2, pex10 and pex12; each subunit contributing transmembrane segments that coassemble into an open channel that specifically allows the passage of pex5 through the peroxisomal membrane. pex12 also regulates pex5 recycling by activating the E3 ubiquitin-protein ligase activity of pex10. When pex5 recycling is compromised, pex12 stimulates pex10-mediated polyubiquitination of pex5, leading to its subsequent degradation.
  Evidence for the pathway: by similarity
Member: Probable E3 ubiquitin ligase complex SCF subunit sconB, gene sconB, UniProt B8NGT5
  Function: Component of the SCF(sconB) E3 ubiquitin ligase complex involved in the regulation of sulfur metabolite repression, probably by mediating the inactivation or degradation of the metR transcription factor.
Member: E3 ubiquitin ligase complex SCF subunit sconC, gene sconC, UniProt B8NSJ0
  Function: Essential component of the SCF (SKP1-CUL1-F-box protein) E3 ubiquitin ligase complexes, which mediate the ubiquitination and subsequent proteasomal degradation of target proteins. Controls sulfur metabolite repression, probably by mediating the inactivation or degradation of the metR transcription factor (By similarity).
